One subsystem of Zhuang2011 - Ecoli FBA with membrane economics (BioModels MODEL1105030000), a genome-scale metabolic model of Escherichia coli: 39 reactions and 25 genes.

1. 1 4 alpha D glucan transport via diffusion extracellular to periplasm irreversible, EC 2.4.1.161
   1-4-alpha-D-glucan [extracellular] → 1-4-alpha-D-glucan [periplasm]
   Genes: lamB [b4036]

2. N acetylneuraminate transport via diffusion extracellular to periplasm
   N-Acetylneuraminate [extracellular] ⇌ N-Acetylneuraminate [periplasm]
   Genes: nanC [b4311] or ompF [b0929] or ompC [b2215]

3. adenosine transport via diffusion extracellular to periplasm
   Adenosine [extracellular] ⇌ Adenosine [periplasm]
   Genes: tsx [b0411]

4. Adenosylcobalimin transport via ton system extermal
   Adenosylcobalamin [extracellular] + H [periplasm] → Adenosylcobalamin [periplasm] + H [cytoplasm]
   Genes: btuB [b3966] and (tonB [b1252] and exbD [b3005] and exbB [b3006])

5. aerobactin secretion to extracellular
   aerobactin-minus-Fe3 [periplasm] + H [periplasm] → aerobactin-minus-Fe3 [extracellular] + H [cytoplasm]

6. aerobactin transport via ton system extracellular
   Aerobactin [extracellular] + H [periplasm] → Aerobactin [periplasm] + H [cytoplasm]

7. Cobinamide transport via ton system extermal
   Cobinamide [extracellular] + H [periplasm] → Cobinamide [periplasm] + H [cytoplasm]
   Genes: btuB [b3966] and (tonB [b1252] and exbD [b3005] and exbB [b3006])

8. Cob 1 alamin transport via ton system extermal
   Cob-I-alamin [extracellular] + H [periplasm] → Cob-I-alamin [periplasm] + H [cytoplasm]
   Genes: btuB [b3966] and (tonB [b1252] and exbD [b3005] and exbB [b3006])

9. Coprogen transport via ton system extracellular
   coprogen [extracellular] + H [periplasm] → coprogen [periplasm] + H [cytoplasm]
   Genes: fhuE [b1102] and (tonB [b1252] and exbD [b3005] and exbB [b3006])

10. copper transport out via proton antiport
   Cu [cytoplasm] + H [extracellular] → Cu [extracellular] + H [cytoplasm]
   Genes: cusC [b0572] and cusF [b0573] and cusB [b0574] and cusA [b0575]

11. deoxyadenosine transport via diffusion extracellular to periplasm
   Deoxyadenosine [extracellular] ⇌ Deoxyadenosine [periplasm]
   Genes: tsx [b0411]

12. deoxycytidine transport via diffusion extracellular to periplasm
   Deoxycytidine [extracellular] ⇌ Deoxycytidine [periplasm]
   Genes: tsx [b0411]

13. Fatty acid dodecanoate transport via facilitated irreversible diffusion extracellular to periplasm
   Dodecanoate-n-C120 [extracellular] → Dodecanoate-n-C120 [periplasm]
   Genes: fadL [b2344]

14. deoxyuridine transport via diffusion extracellular to periplasm
   Deoxyuridine [extracellular] ⇌ Deoxyuridine [periplasm]
   Genes: tsx [b0411]

15. ferric dicitrate transport via ton system extracellular
   Fe-III-dicitrate [extracellular] + H [periplasm] → Fe-III-dicitrate [periplasm] + H [cytoplasm]
   Genes: fecA [b4291] and (tonB [b1252] and exbD [b3005] and exbB [b3006])

16. ferric 2 3 dihydroxybenzoylserine transport via ton system extracellular
   ferric-2-3-dihydroxybenzoylserine [extracellular] + H [periplasm] → ferric-2-3-dihydroxybenzoylserine [periplasm] + H [cytoplasm]
   Genes: (fiu [b0805] and (tonB [b1252] and exbD [b3005] and exbB [b3006])) or (cirA [b2155] and (tonB [b1252] and exbD [b3005] and exbB [b3006]))

17. Fe III hydroxamine transport via ton system extracellular
   Fe-III-hydroxamate [extracellular] + H [periplasm] → Fe-III-hydroxamate [periplasm] + H [cytoplasm]
   Genes: fhuA [b0150] and (tonB [b1252] and exbD [b3005] and exbB [b3006])

18. ferrichrome transport via ton system extracellular
   Ferrichrome [extracellular] + H [periplasm] → Ferrichrome [periplasm] + H [cytoplasm]
   Genes: fhuA [b0150] and (tonB [b1252] and exbD [b3005] and exbB [b3006])

19. Fe enterobactin transport via ton system extracellular
   Fe-enterobactin [extracellular] + H [periplasm] → Fe-enterobactin [periplasm] + H [cytoplasm]
   Genes: fepA [b0584] and (tonB [b1252] and exbD [b3005] and exbB [b3006])

20. ferroxamine transport via ton system extracellular
   ferroxamine [extracellular] + H [periplasm] → ferroxamine [periplasm] + H [cytoplasm]
   Genes: fhuA [b0150] and (tonB [b1252] and exbD [b3005] and exbB [b3006])

21. D glucoseMaltotriose transport via diffusion extracellular to periplasm irreversible
   D-Glucose [extracellular] → D-Glucose [periplasm]
   Genes: lamB [b4036]

22. Guanine transport via diffusion extracellular to periplasm
   Guanine [extracellular] ⇌ Guanine [periplasm]
   Genes: tsx [b0411]

23. H2O transport via diffusion extracellular to periplasm
   H2O [extracellular] ⇌ H2O [periplasm]
   Genes: ompN [b1377] or ompF [b0929] or ompC [b2215] or phoE [b0241] or spontaneous or ompL [b3875] or ompG [b1319] or ompA [b0957]

24. Hexadecanoate transport via facilitated irreversible diffusion extracellular to periplasm
   Hexadecanoate-n-C160 [extracellular] → Hexadecanoate-n-C160 [periplasm]
   Genes: fadL [b2344]

25. Hexadecenoate transport via facilitated irreversible diffusion extracellular to periplasm
   Hexadecenoate-n-C161 [extracellular] → Hexadecenoate-n-C161 [periplasm]
   Genes: fadL [b2344]

26. inosine transport via diffusion extracellular to periplasm
   Inosine [extracellular] ⇌ Inosine [periplasm]
   Genes: tsx [b0411]

27. KDO 2 lipid IV A transport via vector periplasm to extracellular
   KDO-2-lipid-IV-A [periplasm] → KDO-2-lipid-IV-A [extracellular]

28. maltohexaose transport via diffusion extracellular to periplasm irreversible
   Maltohexaose [extracellular] → Maltohexaose [periplasm]
   Genes: lamB [b4036]

29. maltopentaoseMaltotriose transport via diffusion extracellular to periplasm irreversible
   Maltopentaose [extracellular] → Maltopentaose [periplasm]
   Genes: lamB [b4036]

30. Maltotriose transport via diffusion extracellular to periplasm irreversible
   Maltotriose [extracellular] → Maltotriose [periplasm]
   Genes: lamB [b4036]

31. maltotetraoseMaltotriose transport via diffusion extracellular to periplasm irreversible
   Maltotetraose [extracellular] → Maltotetraose [periplasm]
   Genes: lamB [b4036]

32. maltoseMaltotriose transport via diffusion extracellular to periplasm irreversible
   Maltose [extracellular] → Maltose [periplasm]
   Genes: lamB [b4036]

33. myo inositol phosphate transport via diffusion extracellular to periplasm
   myo-Inositol-hexakisphosphate [extracellular] → myo-Inositol-hexakisphosphate [periplasm]

34. Octadecanoate transport via facilitated irreversible diffusion extracellular to periplasm
   octadecanoate-n-C180 [extracellular] → octadecanoate-n-C180 [periplasm]
   Genes: fadL [b2344]

35. Octadecenoate n C181 transport via facilitated irreversible diffusion extracellular to periplasm
   octadecenoate-n-C181 [extracellular] → octadecenoate-n-C181 [periplasm]
   Genes: fadL [b2344]

36. protoheme transport irreversible out via diffusion periplasm to extracellular
   Protoheme [periplasm] → Protoheme [extracellular]

37. Tetradecanoate transport via facilitated irreversible diffusion extracellular to periplasm
   tetradecanoate-n-C140 [extracellular] → tetradecanoate-n-C140 [periplasm]
   Genes: fadL [b2344]

38. Tetradecenoate transport via facilitated irreversible diffusion extracellular to periplasm
   tetradecenoate-n-C141 [extracellular] → tetradecenoate-n-C141 [periplasm]
   Genes: fadL [b2344]

39. uridine transport via diffusion extracellular to periplasm
   Uridine [extracellular] ⇌ Uridine [periplasm]
   Genes: tsx [b0411]

Subsystem: Transport Outer Membrane